Automatic matches of the figure's words to Drosophila melanogaster gene names (unchecked): PGRP-LC, Dredd, imd, Fadd, Tak1, Tab2

Caption: Imd pathway in adult Drosophila melanogaster. The transmembrane protein PGRP-LC senses the presence of DAP-type PGN and activates the Imd pathway Imd has an essential role in controlling the phosphorylation of Relish through the activation of TAK1 and the IKK signalosome. Cleavage of phosphorylated Relish is dependent on the caspase Dredd. The activation of TAK1 and the IKK signalosome requires several proteins, including FADD and Dredd. Cleaved Relish is translocated in the nucleus and binds to NF-κB response elements, inducing the expression of numerous genes encoding immune response proteins, namely antimicrobial peptides such as Diptericin. In addition to phosphorylating the IKK complex, TAK1 also acts as a JNK kinase and activates the JNK pathway.
Paper: NF-κB in the Immune Response of Drosophila. Charles Hetru, et al. Cold Spring Harb Perspect Biol. 2009 Dec;1(6):a000232. PMC2882123, F7
Pathway figure: Imd pathway in adult Drosophila melanogaster
